Type: complex
Organism: Homo sapiens

Curated causal relations that act on it:
- Cell-Cell_contact (stimulus) up-regulates [this complex] (indirect).
  Evidence (PMID 21529719; Homo sapiens): In vertebrates, cell density information feeds into the Hpo pathway, which is transmitted, in part, through the Crumbs polarity complex. The Crumbs complex contains Angiomotin (AMOT), a protein that binds YAP/TAZ and SMAD to inhibit their nuclear activity.
- CRB3 (Protein crumbs homolog 3) up-regulates [this complex] by binding.
  Evidence (PMID 21145499; Mus musculus, breast cancer cell): Interestingly, knockdown of crb3, which facilitates crumbs complex assembly and localization to the apical junctions disrupted taz/yap interaction with multiple components of the complex, whereas the other knockdowns only disrupted their respective interaction.
- ACVR1 (Activin receptor type-1) up-regulates [this complex] by phosphorylation.
  Evidence (PMID 9748228; Homo sapiens): Bmp7 stimulated phosphorylation of endogenous smad1 and 5, formation of complexes with smad4 and induced the promoter for the homeobox gene, tlx2
- LIN7C (Protein lin-7 homolog C) is a component of [this complex].
  Evidence (PMID 24366813; Homo sapiens): To gain a more detailed view on the organization of this cell polarity network linked to yap1 we included several proteins of the cell junction complex (amot, mpp5, lin7a),
- MPP5 (Protein PALS1) is a component of [this complex].
  Evidence (PMID 24366813; Homo sapiens): To gain a more detailed view on the organization of this cell polarity network linked to yap1 we included several proteins of the cell junction complex (amot, mpp5, lin7a),
- PATJ (InaD-like protein) is a component of [this complex].
  Evidence (PMID 24366813; Homo sapiens): To gain a more detailed view on the organization of this cell polarity network linked to yap1 we included several proteins of the cell junction complex (amot, mpp5, lin7a),

Regulated entity: AMOT/MPP5/INADL/LIN7C
Identifier: SIGNOR-C27
Members: MPP5, PATJ, LIN7C